sabeluzole
Mus musculus, Comparative Toxicogenomics Database, MeSH C055163

Effects on cell and tissue processes:
- sabeluzole results in increased anoxia protection (PMID 1881199)
- sabeluzole affects cell migration, in Cell Line, Tumor (PMID 8832632)
